Relations of Homo sapiens PLA2G7 in Comparative Toxicogenomics Database, through Pathway Commons
Pathway Commons computed the links between genes from records about chemicals. Many just mean that two genes share a chemical or a treatment in the cited papers.

PLA2G7 has its expression controlled by NOG [PMID 27188386].
PLA2G7 is affected by 17beta-estradiol [PMID 19429434]; 2,3,7,8-tetrachlorodibenzodioxine [PMID 21570461, 22298810, 26377647]; 2-(2-amino-3-methoxyphenyl)chromen-4-one [PMID 21432021]; Arsenic [PMID 32525701]; CGP 52608 [PMID 28238834]; Copper [PMID 20971185]; Niacin [PMID 16950175]; Nicotinic acid [PMID 16950175]; Platelet Activating Factor [PMID 21432021]; SB 203580 [PMID 21176638, 21432021]; Tungsten carbide [PMID 18078969]; aflatoxin B1 [PMID 27153756]; benzene [PMID 19162166, 34624356]; benzo[a]pyrene [PMID 22316170, 27901495]; calcitriol [PMID 26485663]; carbamazepine [PMID 25979313]; carbon monoxide [PMID 21356620]; cobalt atom [PMID 18078969]; dinitrogen oxide [PMID 21356620]; dorsomorphin [PMID 27188386]; entinostat [PMID 26272509, 27188386]; ezetimibe [PMID 18513463]; fenofibrate [PMID 16911813]; fonofos [PMID 22847954]; isotretinoin [PMID 20436886].
PLA2G7 is affected by lipopolysaccharide [PMID 10409262, 21176638, 27339419]; nickel atom [PMID 24768652]; nitrogen dioxide [PMID 21356620]; orlistat [PMID 16911813, 18513463, 18657971]; ozone [PMID 21356620, 26035830]; panobinostat [PMID 26272509, 27188386]; parathion [PMID 22847954]; pentanal [PMID 26079696]; raloxifene hydrochloride [PMID 19429434]; simvastatin [PMID 21176638]; sodium dichromate [PMID 17685462]; sulfur dioxide [PMID 21356620]; tamoxifen [PMID 19429434]; terbufos [PMID 22847954]; tert-butyl hydroperoxide [PMID 14729362, 15336504]; trichostatin A [PMID 24935251, 26272509, 27188386]; valproic acid [PMID 23179753, 23527032, 24383497, 24935251, 25979313, 26272509 and 1 more].
PLA2G7 is in a complex with RORA.